Chlorogenic Acid Attenuates Oxidative Stress-Induced Intestinal Epithelium Injury by Co-Regulating the PI3K/Akt and IKBA/NFKB Signaling
Chlorogenic Acid Attenuates Oxidative Stress-Induced Intestinal Epithelium Injury by Co-Regulating the PI3K/Akt and IκBα/NF-κB Signaling. Jiali Chen, et al. Antioxidants (Basel). 2021 Dec;10(12):1915. PMC8750628, F7

Model of proposed mechanism of chlorogenic acid (CGA)-attenuated intestinal inflammation and injury induced by oxidative stress. CGA protects the intestinal epithelium against oxidative stress-induced injury via regulating the phosphatidylinositol-3-kinase (PI3K)/protein kinase B (Akt)/ nuclear factor erythroid-derived-related factor 2 (Nrf2) signaling pathway; CGA attenuates the intestinal inflammation by co-regulating the PI3K/Akt/heme oxygenase-1 (HO-1) and NF-kappa-B inhibitor alpha (IκBα)/nuclear factor-κB (NF-κB) signaling pathway.
